MAP9 (Homo sapiens): relations recorded in Comparative Toxicogenomics Database
This database curates links between chemicals and genes. Its gene-to-gene pairs are inferred by rule, often only because both genes are linked to the same chemical, so the cited papers may not show a direct effect.

MAP9 has its expression controlled by NOG [PMID 27188386].
MAP9 is affected by 17beta-hydroxy-5alpha-androstan-3-one [PMID 29581250]; Mercury [PMID 19937285]; aristolochic acid A [PMID 33212167]; benzo[a]pyrene [PMID 22316170, 27901495]; bisphenol A [PMID 25181051, 31601247, 32156529, 36232920]; cadmium dichloride [PMID 26472689, 33453195]; caffeine [PMID 35688186]; carbamazepine [PMID 25979313]; clorgyline [PMID 19691856]; cyclosporin A [PMID 27989131]; cypermethrin [PMID 36063984]; dorsomorphin [PMID 27188386]; lead(0) [PMID 28903495]; methyl methanesulfonate [PMID 23649840]; methylarsonous acid [PMID 24625837]; methylmercury chloride [PMID 17961207, 28001369]; silicon dioxide [PMID 23806026]; sunitinib [PMID 31533062]; thimerosal [PMID 27188386]; trichostatin A [PMID 26272509, 27188386]; valproic acid [PMID 23179753, 25979313, 28001369, 29154799]; vorinostat [PMID 27188386].